Malonyl-CoA-acyl carrier protein transacylase, mitochondrial (gene MCAT, UniProt Q8IVS2, HMDBP00398, locus 22q13.31); also called MCT, Mitochondrial malonyltransferase, [Acyl-carrier-protein] malonyltransferase, Mitochondrial malonyl CoA:ACP acyltransferase

Organism: Homo sapiens
Type: enzyme
EC: 2.3.1.39
Location: Mitochondrion
General function: Involved in transferase activity
Specific function: Catalyzes the transfer of a malonyl moiety from malonyl-CoA to the free thiol group of the phosphopantetheine arm of the mitochondrial ACP protein (NDUFAB1). This suggests the existence of the biosynthesis of fatty acids in mitochondrias.
Domains: Acyl_transf_1 (PF00698)

Reactions:
Malonyl-CoA+[acyl-carrier-protein] = Coenzyme A+malonyl-[acyl-carrier-protein] (experimental data)
Malonyl-CoA+Acyl-carrier protein = Coenzyme A+Malonyl-[acyl-carrier protein] (experimental data; R01626)

Pathways:
fatty acid biosynthesis (map00061)

Associated metabolites:
Malonyl-CoA; Coenzyme A

Gene Ontology:
Biological process: fatty acid biosynthetic process
Cellular component: mitochondrion
Function: binding; catalytic activity; transferase activity
Molecular function: [acyl-carrier-protein] S-malonyltransferase activity
Process: metabolic process

References:
PMID 15489334, PMID 10591208, PMID 12529303, PMID 12882974